Reaction: CoA-4'-Phosphopantetheine disulfide + adenosine 3',5'-bisphosphate = CoA-disulfide + H2O
Not balanced or not checked.

The same reaction in each source database:
- SABIO-RK: H2O + CoA-disulfide = Adenosine 3',5'-bisphosphate + CoA-4'-Phosphopantetheine disulfide

Names: 8-oxo-dGTP diphosphatase
EC numbers: 3.6.1.55 (8-oxo-dGTP diphosphatase)
Source identifiers: SABIO-RK 14539
MetaNetX MNXR172392
